Reaction: H2O + 3'-D-Phenylalanyl-floxuridine <-> D-Phenylalanine + 5-Fluorodeoxyuridine (SABIO-RK)

Sus scrofa: carboxylesterase (EC 3.1.1.1), Q29550. Source: Nucleoside ester prodrug substrate specificity of liver carboxylesterase (PMID 16223870).
  - H2O + 3'-D-Phenylalanyl-floxuridine => 5-Fluorodeoxyuridine + D-Phenylalanine; tissue liver; pH 7.4, 37 °C; concentration(unknown compound) 0.044 mg/ml, kcat/Km(3'-D-Phenylalanyl-floxuridine) 991.7 M^-1 s^-1, concentration(3'-D-Phenylalanyl-floxuridine) 7.8e-05 to 0.005 M, Vmax 6.75e-05 ± 2e-06 mol s^-1 g^-1, Km(3'-D-Phenylalanyl-floxuridine) 0.0014 ± 0.00013 M, kcat 1.392 ± 0.04 s^-1